Regulog: ZntR - Oceanospirillales/Alteromonadales
Species: Oceanospirillales/Alteromonadales
Database: RegPrecise 3
Biological process: Zinc resistance
Effector: Zinc ion, (Zn2+)
Regulator family: MerR
Regulator type: Transcription factor
Regulation mode: activator
Genomes: Oceanospirillum sp. MED92 (1 genes); Chromohalobacter salexigens DSM 3043 (1 genes); Reinekea sp. MED297 (1 genes); Marinomonas sp. MWYL1 (1 genes)
Most common sites: ACCCTGAAGTTTACTTCAGGGT, GACCTGGAGTGCACTCCAGGGT, ACTCTATAGTAAGCTCGAATGT, ACCTTGGACTATTATCCAAGGT

Regulated gene orthologs, most conserved first:
- zntA (Lead, cadmium, zinc and mercury transporting ATPase (EC 3.6.3.3) (EC 3.6.3.5)): 3 of 4 genomes (MED92_02778, MED297_07836, Mmwyl1_1611)
- COG1230 (Co/Zn/Cd efflux system component): 1 of 4 genomes (Csal_1006)
